Relations of Homo sapiens TEFM in Comparative Toxicogenomics Database, through Pathway Commons
Gene-to-gene relations here were derived automatically, often by joining two papers through a shared chemical. They need not mean that one gene acts on the other.

TEFM has its state changed by OGA.
TEFM is affected by (-)-epigallocatechin 3-gallate [PMID 22079256]; Lactic Acid [PMID 30851411]; benzo[a]pyrene [PMID 27901495]; benzo[a]pyrene diol epoxide I [PMID 19150397]; bisphenol A [PMID 29275510]; cadmium atom [PMID 35301059]; copper(II) sulfate [PMID 19549813]; enzyme inhibitor [PMID 23301498]; hydrogen peroxide [PMID 18951874]; paracetamol [PMID 21420995]; potassium chromate [PMID 22079256]; quercetin [PMID 21632981]; ribonucleotide; sunitinib [PMID 31533062]; theophylline [PMID 18951874]; urethane [PMID 28818685].